A KEGG ortholog group

[Reactions catalysed]
* ATP + ADP <=> ADP + ATP (R00124)
* 2'-Deoxy-5-hydroxymethylcytidine-5'-diphosphate + ATP <=> 2'-Deoxy-5-hydroxymethylcytidine-5'-triphosphate + ADP (R00139)
* ATP + UDP <=> ADP + UTP (R00156)
* ATP + GDP <=> ADP + GTP (R00330)
* ATP + NDP <=> ADP + Nucleoside triphosphate (R00331)
* ATP + CDP <=> ADP + CTP (R00570)
* ATP + IDP <=> ADP + ITP (R00722)
* ATP + dADP <=> ADP + dATP (R01137)
* ATP + dGDP <=> ADP + dGTP (R01857)
* ATP + dTDP <=> ADP + dTTP (R02093)
* ATP + dCDP <=> ADP + dCTP (R02326)
* ATP + dUDP <=> ADP + dUTP (R02331)
* ATP + dIDP <=> ADP + dITP (R03530)
* ATP + 5-Fluorouridine diphosphate <=> ADP + 5-Fluorouridine triphosphate (R11894)
* ATP + 5-Fluorodeoxyuridine diphosphate <=> ADP + 5-Fluorodeoxyuridine triphosphate (R11895)
* dZDP + ATP <=> dZTP + ADP (R12853)

[Pathways]
* Purine metabolism (map00230)
* Pyrimidine metabolism (map00240)
* Drug metabolism - other enzymes (map00983)
* Metabolic pathways (map01100)
* Biosynthesis of secondary metabolites (map01110)
* Nucleotide metabolism (map01232)
* Biosynthesis of cofactors (map01240)
* MAPK signaling pathway - plant (map04016)

[Modules]
* Adenine ribonucleotide biosynthesis, IMP => ADP,ATP (M00049)
* Guanine ribonucleotide biosynthesis, IMP => GDP,GTP (M00050)
* Pyrimidine ribonucleotide biosynthesis, UMP => UDP/UTP,CDP/CTP (M00052)
* Deoxyribonucleotide biosynthesis, ADP/GDP/CDP/UDP => dATP/dGTP/dCTP/dUTP (M00053)
* Pyrimidine deoxyribonucleotide biosynthesis, UDP => dTTP (M00938)

[Functional classification]
* KEGG Orthology (KO) > Brite Hierarchies > Protein families: genetic information processing > Membrane trafficking
* Enzymes > 2. Transferases > 2.7  Transferring phosphorus-containing groups > 2.7.4  Phosphotransferases with a phosphate group as acceptor > 2.7.4.6  this ortholog
* Membrane trafficking > Exocytosis > Calcium ion-dependent exocytosis > Kinases and associated proteins

The ortholog described above: nucleoside-diphosphate kinase
KEGG ortholog K00940
Symbol: ndk, NME
EC: 2.7.4.6

[Genes in model organisms]
* Homo sapiens (human): NME6, NME7, NME1, NME2, NME3, NME4, NME1-NME2, NME5
* Mus musculus (house mouse): Nme1-nme2, Nme7, Nme1, Nme2, Nme6, Nme4, Nme3
* Drosophila melanogaster (fruit fly): CG15547, awd, Dmel_CG5310, Dmel_CG8362
* Caenorhabditis elegans (nematode): ndk-1, R05G6.5
* Saccharomyces cerevisiae (budding yeast): YNK1
* Arabidopsis thaliana (thale cress): NDPK1, NDPK3, AT4G23900, NDPK2
* Escherichia coli K-12 MG1655: ndk
* Bacillus subtilis subsp. subtilis 168: ndk
* Rattus norvegicus (rat): Nme7, Nme1, Nme6, Nme4, Nme2, Nme3
* Danio rerio (zebrafish): 100538266, nme2b.1, nme2b.2, nme3, nme7, nme2a, nme4, nme6
* Schizosaccharomyces pombe (fission yeast): ndk1
* Oryza sativa japonica (Japanese rice): 4339815, NDKR, 4349403, 4352460
* Mycobacterium tuberculosis H37Rv: ndkA
* Pseudomonas aeruginosa PAO1: ndk
* Synechocystis sp. PCC 6803: ndkR

[Cross-references]
* COG: COG0105
* GO: 0004550

[References]
* Roymans D et al. Identification of the tumor metastasis suppressor Nm23-H1/Nm23-R1 as a constituent of the centrosome. Exp Cell Res 262:145-53 (2001) doi:10.1006/excr.2000.5087
